Enzyme: memapsin 1
EC 3.4.23.45
Class: Hydrolases > Acting on peptide bonds (peptidases) > Aspartic endopeptidases
Also called: beta-secretase; beta-site Alzheimer's amyloid precursor protein cleaving enzyme 2 (BACE2); ASP1; Down region aspartic protease

Reaction:
* Broad endopeptidase specificity. Cleaves Glu-Val-Asn-Leu!Asp-Ala-Glu-Phe in the Swedish variant of Alzheimer's amyloid precursor protein

Comment:
* Can cleave beta-amyloid precursor protein to form the amyloidogenic beta-peptide that is implicated in the pathology of Alzheimer's disease, but is not significantly expressed in human brain. In peptidase family A1, but is atypical in containing a C-terminal membrane-spanning domain.

Orthologs:
* beta-site APP-cleaving enzyme 2 (memapsin 1) (BACE2, K07747): human BACE2

History:
* EC 3.4.23.45 created 2003

References:
* Turner RT 3rd et al. Specificity of memapsin 1 and its implications on the design of memapsin 2 (beta-secretase) inhibitor selectivity. Biochemistry 41:8742-6 (2002) PMID:12093293
